# 2,3-dihydroxybenzoate:oxygen 3,4-oxidoreductase (decyclizing)
KEGG reaction R01507

[Equation]
2,3-Dihydroxybenzoate + Oxygen <=> 3-Carboxy-2-hydroxymuconate semialdehyde

[Compounds]
  Oxygen (C00007, O2)
  2,3-Dihydroxybenzoate (C00196, C7H6O4)
  3-Carboxy-2-hydroxymuconate semialdehyde (C04480, C7H6O6)

[Substrate-product pairs]
  2,3-Dihydroxybenzoate / 3-Carboxy-2-hydroxymuconate semialdehyde (RC00387)

[Pathways]
  Benzoate degradation (map00362)
  Microbial metabolism in diverse environments (map01120)

[Enzymes]
  2,3-dihydroxybenzoate 3,4-dioxygenase (EC 1.13.11.14)

[Orthologs]
  2,3-dihydroxy-p-cumate/2,3-dihydroxybenzoate 3,4-dioxygenase (cmtC, dhbA, K10621)

[Cross-references]
  RHEA: 18480

[References]
  Marin M et al. Degradation of 2,3-dihydroxybenzoate by a novel meta-cleavage pathway. J Bacteriol 194:3851-60 (2012) PMID:22609919
